Pathway figure: Beta-Catenin immunohistochemistry in normal adult mouse liver
Paper: Role and Regulation of β-Catenin Signaling During Physiological Liver Growth. Satdarshan (Paul) Singh Monga. Gene Expr. ;16(2):51-62. PMC4410358, F3
Text mining of the figure suggests these Homo sapiens genes: WNT6, WNT5A, ACTC1, WNT11, ACTA2, ACTB, CDH1, WNT3, ACTA1, WNT10A, WNT1, WNT7A, ACTG1, ACTG2, WNT4, WNT10B, CTNNB1, WNT16, WNT8A, WNT9B, WNT2, WNT3A, WNT8B, WNT9A, WNT7B, WNT2B, WNT5B

Caption: β-Catenin immunohistochemistry in normal adult mouse liver. Predominantly, β-catenin is observed staining hepatocyte membrane only in both the midzonal (purple box) and periportal regions of a hepatic lobule, where it interacts with E-cadherin and constitutes the adherens junctions. Around the central vein (CV), β-catenin, in addition to being membranous, is also cytoplasmic and nuclear (blue box) where it acts as a downstream effector of the Wnt signaling pathway and regulates pericentral target gene expression.
